3-Phosphomonucleotides (cpd22053) in ModelSEED biochemistry

formula C5H8O7PR, charge -2; SMILES *[C@@H]1O[C@H](CO)[C@@H](OP(=O)([O-])[O-])[C@H]1O

Synonyms: a 3'-phosphomonoribonucleotide

MetaCyc 3-Phosphomonucleotides

Formed in:
- H2O + RNA-Holder <=> 3-Phosphomonucleotides + 3-phosphooligonucleotides (rxn17842, EC 3.1.27.4)
- H2O + Cyclic-2-3-Ribonucleoside-Monophosphates <=> H+ + 3-Phosphomonucleotides (rxn43360, EC 3.1.4.16)
- H2O + RNA-Holder <=> 3-Phosphomonucleotides (rxn45309, EC 3.1.14.1)
Consumed in:
- H2O + 3-Phosphomonucleotides <=> Phosphate + Ribonucleosides (rxn48425)